# USE1
Organism: Homo sapiens
Identifier: Q9NZ43
Protein name: Vesicle transport protein USE1

Regulation collected from pathway and interaction resources:
Binding partners, no direction known: BSCL2 [HPRD, SPIKE; PMID 16189514]; STX18 [HINT, IntAct; PMID 19369418, 33961781, 35271311]

Intercellular roles and location: intracellular, transmembrane, transmembrane predicted